Equation: a sphingoid base + ATP = a sphingoid 1-phosphate + ADP + H(+)
Left side:
- a sphingoid base [sphingoid base(1+)]: CHEBI:84410; formula C3H9NO2R, charge 1; SMILES *[C@@H](O)[C@@H]([NH3+])CO
- ATP [ATP(4−)]: CHEBI:30616; formula C10H12N5O13P3, charge -4; SMILES Nc1ncnc2c1ncn2[C@@H]1O[C@H](COP(=O)([O-])OP(=O)([O-])OP(=O)([O-])[O-])[C@@H](O)[C@H]1O
Right side:
- a sphingoid 1-phosphate [sphingoid 1-phosphate(1−)]: CHEBI:76941; formula C3H8NO5PR, charge -1; SMILES *[C@@H](O)[C@@H]([NH3+])COP(=O)([O-])[O-]
- ADP [ADP(3−)]: CHEBI:456216; formula C10H12N5O10P2, charge -3; SMILES Nc1ncnc2c1ncn2[C@@H]1O[C@H](COP(=O)([O-])OP(=O)([O-])[O-])[C@@H](O)[C@H]1O
- H(+) [hydron]: CHEBI:15378; formula H, charge 1; SMILES [H+]
Reaction SMILES (left to right): *[C@@H](O)[C@@H]([NH3+])CO.NC1=NC=NC2=C1N=CN2[C@@H]1O[C@H](COP(=O)([O-])OP(=O)([O-])OP(=O)([O-])[O-])[C@@H](O)[C@H]1O>>*[C@@H](O)[C@@H]([NH3+])COP(=O)([O-])[O-].NC1=NC=NC2=C1N=CN2[C@@H]1O[C@H](COP(=O)([O-])OP(=O)([O-])[O-])[C@@H](O)[C@H]1O.[H+]
Status: approved, chemically balanced.
General form of 6 reaction(s):
- sphinganine + ATP = sphinganine 1-phosphate + ADP + H(+) (RHEA:15465)
- (4R)-hydroxysphinganine + ATP = (4R)-hydroxysphinganine 1-phosphate + ADP + H(+) (RHEA:33563)
- 15-methylhexadecasphing-4-enine + ATP = 15-methylhexadecasphing-4-enine 1-phosphate + ADP + H(+) (RHEA:34715)
- 15-methylhexadecasphinganine + ATP = 15-methylhexadecasphinganine 1-phosphate + ADP + H(+) (RHEA:34747)
- sphing-4-enine + ATP = sphing-4-enine 1-phosphate + ADP + H(+) (RHEA:35847)
- sphinga-4E,14Z-dienine + ATP = sphinga-4E,14Z-dienine-1-phosphate + ADP + H(+) (RHEA:63956)

Enzymes curated in Swiss-Prot (13 proteins, 8 organisms):
- Arabidopsis thaliana (Mouse-ear cress): SPHK2 (F2Y4A3; experimental; PMID:21330371); SPHK1 (Q8L7L1; experimental; PMID:21330371)
- Homo sapiens (Human): SPHK2 (Q9NRA0; experimental; PMID:10751414, PMID:12954646, PMID:19729656); SPHK1 (Q9NYA1; physiological direction left-to-right; experimental; PMID:10802064, PMID:20577214, PMID:23602659, PMID:24929359, PMID:25417698)
- Mus musculus (Mouse): Sphk1 (Q8CI15; physiological direction left-to-right; experimental; PMID:17346996, PMID:25417698, PMID:29662056, PMID:33334894); Sphk2 (Q9JIA7; physiological direction left-to-right; experimental; PMID:16118219, PMID:17346996)
- Rattus norvegicus (Rat): Sphk1 (Q91V26; physiological direction left-to-right; experimental; PMID:16118219, PMID:26334640)
- Saccharomyces cerevisiae (strain ATCC 204508 / S288c) (Baker's yeast): LCB5 (Q06147; experimental; PMID:9677363); LCB4 (Q12246; experimental; PMID:9677363)
- Caenorhabditis elegans: sphk-1 (Q18425; physiological direction left-to-right; by similarity)
- Dictyostelium discoideum (Social amoeba): sgkB (Q6B516; by similarity); sgkA (Q86KF9; by similarity)
- Schizosaccharomyces pombe (strain 972 / ATCC 24843) (Fission yeast): lcb4 (O14159; by similarity)

Literature: PMID:10751414, PMID:21330371, PMID:20577214, PMID:23602659, PMID:9677363, PMID:10802064

Enzyme classification: EC 2.7.1.91, sphingosine kinase
Gene Ontology function: GO:0008481 sphingosine kinase activity
Cross-references: Reactome R-HSA-428273.5; Reactome R-HSA-9695949.4; MetaCyc RXN-11376
Rhea entry RHEA:51496.
